Left side:
- (4,5-dibromo-1H-pyrrole-2-carbonyl)-[peptidyl-carrier protein]: GENERIC:14549; reactive part O-[S-(4,5-dibromopyrrole-2-carbonyl)pantetheine-4'-phosphoryl]serine residue (CHEBI:140455)
- bromide: CHEBI:15858; formula Br, charge -1; SMILES [Br-]
- FADH2 [FADH2(2−)]: CHEBI:58307; formula C27H33N9O15P2, charge -2; SMILES Cc1cc2c(cc1C)N(C[C@H](O)[C@H](O)[C@H](O)COP(=O)([O-])OP(=O)([O-])OC[C@H]1O[C@@H](n3cnc4c(N)ncnc43)[C@H](O)[C@@H]1O)c1[nH]c(=O)[nH]c(=O)c1N2
- O2 [dioxygen]: CHEBI:15379; formula O2, charge 0; SMILES O=O
Right side:
- (3,4,5-tribromo-1H-pyrrole-2-carbonyl)-[peptidyl-carrier protein]: GENERIC:14550; reactive part O-[S-(3,4,5-tribromopyrrole-2-carbonyl)pantetheine-4'-phosphoryl]serine residue (CHEBI:140456)
- FAD [FAD(3−)]: CHEBI:57692; formula C27H30N9O15P2, charge -3; SMILES Cc1cc2nc3c(=O)[n-]c(=O)nc-3n(C[C@H](O)[C@H](O)[C@H](O)COP(=O)([O-])OP(=O)([O-])OC[C@H]3O[C@@H](n4cnc5c(N)ncnc54)[C@H](O)[C@@H]3O)c2cc1C
- 2 x H2O [water]: CHEBI:15377; formula H2O, charge 0; SMILES O
Reaction SMILES (left to right): *N[C@@H](COP(=O)([O-])OCC(C)(C)[C@@H](O)C(=O)NCCC(=O)NCCSC(=O)C1=CC(Br)=C(Br)N1)C(*)=O.[Br-].CC1=CC2=C(C=C1C)N(C[C@H](O)[C@H](O)[C@H](O)COP(=O)([O-])OP(=O)([O-])OC[C@H]1O[C@@H](N3C=NC4=C3N=CN=C4N)[C@H](O)[C@@H]1O)C1=C(N2)C(=O)NC(=O)N1.O=O>>*N[C@@H](COP(=O)([O-])OCC(C)(C)[C@@H](O)C(=O)NCCC(=O)NCCSC(=O)C1=C(Br)C(Br)=C(Br)N1)C(*)=O.CC1=CC2=C(C=C1C)N(C[C@H](O)[C@H](O)[C@H](O)COP(=O)([O-])OP(=O)([O-])OC[C@H]1O[C@@H](N3C=NC4=C3N=CN=C4N)[C@H](O)[C@@H]1O)C1=NC(=O)[N-]C(=O)C1=N2.[H]O[H].[H]O[H]
Status: approved, chemically balanced.

Enzymes curated in Swiss-Prot (1 proteins, 1 organisms):
- Pseudoalteromonas luteoviolacea (strain 2ta16): bmp2, 1H-pyrrole-2-carbonyl-[peptidyl-carrier protein] brominase (V4HJ70; physiological direction left-to-right; experimental; PMID:24974229)

Literature: PMID:24974229

These participants make up RHEA:56480: (4,5-dibromo-1H-pyrrole-2-carbonyl)-[peptidyl-carrier protein] + bromide + FADH2 + O2 = (3,4,5-tribromo-1H-pyrrole-2-carbonyl)-[peptidyl-carrier protein] + FAD + 2 H2O
Cross-references: MetaCyc RXN-19096; KEGG R12029
Comment: RHEA:56480 part of RHEA:56468
